A-196
Type: synthetic organic

Targets:
lysine methyltransferase 5B [KMT5B] (inhibitor, inhibition; pIC50 7.6; human)
lysine methyltransferase 5C [KMT5C] (inhibitor, inhibition; pIC50 6.8; human)